PLCB2 (Homo sapiens): relations recorded in HumanCyc
The pairs below are inferred automatically from reactions and complexes. Any citations are for those, not for the pair itself.

PLCB2 catalyses a step that follows the step catalysed by TPTE2 [PMID 1644792].
PLCB2 catalyses a step that precedes the step catalysed by AGK [PMID 1644792]; CEPT1 [PMID 1644792, 10191259]; DAGLA [PMID 1333955, 1374290, 1376928, 1599430, 1644792, 1705565 and 23 more]; DAGLB [PMID 1333955, 1374290, 1376928, 1599430, 1644792, 1705565 and 23 more]; DGAT1 [PMID 1644792]; DGAT2 [PMID 1644792]; DGKA [PMID 1333955, 1374290, 1376928, 1599430, 1644792, 1705565 and 24 more]; DGKB [PMID 1333955, 1374290, 1376928, 1599430, 1644792, 1705565 and 24 more]; DGKD [PMID 1333955, 1374290, 1376928, 1599430, 1644792, 1705565 and 24 more]; DGKE [PMID 1333955, 1374290, 1376928, 1599430, 1644792, 1705565 and 24 more]; DGKG [PMID 1333955, 1374290, 1376928, 1599430, 1644792, 1705565 and 24 more]; DGKH [PMID 1333955, 1374290, 1376928, 1599430, 1644792, 1705565 and 24 more]; DGKI [PMID 1333955, 1374290, 1376928, 1599430, 1644792, 1705565 and 24 more]; DGKK [PMID 1333955, 1374290, 1376928, 1599430, 1644792, 1705565 and 24 more]; DGKQ [PMID 1333955, 1374290, 1376928, 1599430, 1644792, 1705565 and 24 more]; DGKZ [PMID 1333955, 1374290, 1376928, 1599430, 1644792, 1705565 and 24 more]; INPP5F [PMID 1644792]; LIPE [PMID 1644792, 8812477]; MOGAT1 [PMID 1644792]; MOGAT3 [PMID 1644792]; SELENOI [PMID 1644792, 17132865].